Comparison of the metabolic pathway of AA and 2-AG
15-Deoxy-Δ12,14-prostaglandin J2-Glycerol Ester, a Putative Metabolite of 2-Arachidonyl Glycerol, Activates Peroxisome Proliferator Activated Receptor γ. Priyadarshini Raman, et al. Mol Pharmacol. 2011 Jul;80(1):201-209. PMC3127542, F1

Comparison of the metabolic pathway of AA and 2-AG. AA and 2-AG can be metabolized by COX-2 to form PGH2 and PGH2-G, respectively. Depending on the downstream enzymes, AA and 2-AG can be further metabolized to form various prostaglandins and their glycerol esters, respectively. 15-Deoxy-Δ12,14 PGJ2 is a known endogenous agonist for PPARγ and it is hypothesized that 15-deoxy-Δ12,14-PGJ2-G (the glycerol ester of 15-deoxy-Δ12,14-PGJ2) may act as an agonist for PPARγ. TX, thromboxane.
